Pathway: S-adenosyl-L-methionine biosynthesis
Organism: Burkholderia mallei (strain NCTC 10229)

Class: Amino-acid biosynthesis

Sub-pathway: S-adenosyl-L-methionine from L-methionine
Step 1 of 1: S-adenosylmethionine synthase, gene metK (BMA10229_A2165), UniProt A2S860, EC 2.5.1.6
  L-methionine + ATP + H2O = S-adenosyl-L-methionine + phosphate + diphosphate [RHEA:21080]
  Cofactors: Mg(2+), K(+)
  Location: Cytoplasm
  Evidence for the pathway: by sequence model
